3-(4-chlorophenyl)-adamantane-1-carboxylic acid (pyridin-4-ylmethyl)amide
organism not stated, Comparative Toxicogenomics Database, MeSH C548780

3-(4-chlorophenyl)-adamantane-1-carboxylic acid (pyridin-4-ylmethyl)amide results in decreased activity of protein:
- SPHK2 (PMID 26719367)
